Analysis of a Generic Model of Eukaryotic Cell-Cycle Regulation (CellML model, repository ModelEngineering/ExplorerSB)

Publication: PMID 16581849

This CellML model represents the budding yeast model taken from the original model code. This CellML model represents the budding yeast model taken from the original published paper. The model runs in both PCEnv and COR but does not replicate the published results. This may be because of the cell division event which we are currently unable to express in CellML. The units have been checked and they are consistent.
ABSTRACT: We propose a protein interaction network for the regulation of DNA synthesis and mitosis that emphasizes the universality of the regulatory system among eukaryotic cells. The idiosyncrasies of cell cycle regulation in particular organisms can be attributed, we claim, to specific settings of rate constants in the dynamic network of chemical reactions. The values of these rate constants are determined ultimately by the genetic makeup of an organism. To support these claims, we convert the reaction mechanism into a set of governing kinetic equations and provide parameter values (specific to budding yeast, fission yeast, frog eggs, and mammalian cells) that account for many curious features of cell cycle regulation in these organisms. Using one-parameter bifurcation diagrams, we show how overall cell growth drives progression through the cell cycle, how cell-size homeostasis can be achieved by two different strategies, and how mutations remodel bifurcation diagrams and create unusual cell-division phenotypes. The relation between gene dosage and phenotype can be summarized compactly in two-parameter bifurcation diagrams. Our approach provides a theoretical framework in which to understand both the universality and particularity of cell cycle regulation, and to construct, in modular fashion, increasingly complex models of the networks controlling cell growth and division.
The original paper reference is cited below:
Analysis of a Generic Model of Eukaryotic Cell-Cycle Regulation, Attila Csikasz-Nagy, Dorjsuren Battogtokh, Katherine C. Chen, Bela Novak, and John J. Tyson, 2006, Biophysical Journal, 90, 4361-4379. PubMed ID: 16581849

Component CycA
  values: CycA = 0.0945031
  d(CycA)/dtime = k_dissa * Tri_A + V_di * Tri_A + V_sa - V_da * CycA - k_assa * CKI * CycA
Component CycB
  values: CycB = 0.190359
  d(CycB)/dtime = V_sb - V_db * CycB + V_25 * pB - V_wee * CycB - k_assb * CycB * CKI + k_dissb * BCKI + V_di * BCKI
Component CycE
  values: CycE = 0.209202
  d(CycE)/dtime = k_disse * Tri_E + V_di * Tri_E + V_se - V_de * CycE - k_asse * CKI * CycE
Component CycD
  values: CycD_0 = 0.108
  CycD = CycD_0 * mass
Component Cdc20_A
  values: Cdc20_A = 0.357272, J_a20 = 1, J_i20 = 1
  d(Cdc20_A)/dtime = k_a20 * APCP * Cdc20_i / (J_a20 + Cdc20_i) - Cdc20_A * k_i20 / (J_i20 + Cdc20_A) - Cdc20_A * k_d20
Component Cdc20_i
  values: Cdc20_i = 0.770239, n20 = 1, J_20 = 10, J_a20 = 1, J_i20 = 1
  d(Cdc20_i)/dtime = (k_s20p + k_s20pp * CycB^n20) / (J_20^n20 + CycB^n20) + Cdc20_A * k_i20 / (J_i20 + Cdc20_A) - k_d20 * Cdc20_i - k_a20 * APCP * Cdc20_i / (J_a20 + Cdc20_i)
Component APC
  values: APC_T = 1
  APC = (APC_T - APCP) / 1
Component APCP
  values: APCP = 0.075914, J_aie = 0.1, J_iie = 0.1
  d(APCP)/dtime = k_aie * CycB * APC / (J_aie + APC) - k_iie * APCP / (J_iie + APCP)
Component pB
  values: pB = 0.0123443
  d(pB)/dtime = V_wee * CycB - V_db * pB - k_assb * pB * CKI + k_dissb * pBCKI + V_di * pBCKI - V_25 * pB
Component BCKI
  values: BCKI = 0.679449
  d(BCKI)/dtime = k_assb * CycB * CKI - k_dissb * BCKI + V_25 * pBCKI - V_wee * BCKI - V_db * BCKI - V_di * BCKI
Component pBCKI
  values: pBCKI = 0.0479594
  d(pBCKI)/dtime = k_assb * pB * CKI - k_dissb * pBCKI - V_25 * pBCKI + V_wee * BCKI - V_db * pBCKI - V_di * pBCKI
Component Tri_A
  values: Tri_A = 0.349222
  d(Tri_A)/dtime = k_assa * CKI * CycA - k_dissa * Tri_A - V_di * Tri_A - V_da * Tri_A
Component Tri_E
  values: Tri_E = 0
  d(Tri_E)/dtime = k_asse * CKI * CycE - k_disse * Tri_E - V_di * Tri_E - V_de * Tri_E
Component CKI
  values: CKI = 0.0288207
  d(CKI)/dtime = (-k_assb) * CycB * CKI + k_dissb * BCKI - k_assb * pB * CKI + k_dissb * pBCKI + V_db * BCKI + V_db * pBCKI + V_si - V_di * CKI - k_assa * CKI * CycA + k_dissa * Tri_A + V_da * Tri_A - k_asse * CKI * CycE + k_disse * Tri_E + V_de * Tri_E
Component Cdh1_i
  values: Cdh1_T = 1
  Cdh1_i = (Cdh1_T - Cdh1) / 1
Component Cdh1
  values: Cdh1 = 0.718939, J_ah1 = 0.03, J_ih1 = 0.03
  d(Cdh1)/dtime = Cdh1_i * V_ah1 / (J_ah1 + Cdh1_i) - Cdh1 * V_ih1 / (J_ih1 + Cdh1)
Component mass
  values: mass = 1.33827, mu = 0.005776 first order rate constant, maxmass = 10000
  d(mass)/dtime = mu * mass * (1 - mass / maxmass)
Component V_atf
  V_atf = k_atfp + k_atfapp * CycA + k_atfepp * CycE + k_atfdpp * CycD
Component V_itf
  V_itf = k_itfp + k_itfapp * CycA + k_itfbpp * CycB
Component TF_E
  values: J_itf = 0.01, J_atf = 0.01
  TF_E = 2 * V_atf * J_itf / (V_itf - V_atf + J_atf * V_itf + J_itf * V_atf + sqrt((V_itf - V_atf + J_atf * V_itf + J_itf * V_atf)^2 - 4 * (V_itf - V_atf) * J_itf * V_atf))
Component V_de
  V_de = k_dep + k_deepp * CycE + k_deapp * CycA + k_debpp * CycB
Component V_da
  V_da = k_dap + (k_dapp + k_dappp) * Cdc20_A + k_dappp * Cdc20_i
Component TF_I
  values: J_ifi = 2, J_afi = 1
  Cdc14 = Cdc20_A
  TF_I = 2 * k_afi * Cdc14 * J_ifi / (k_ifip + k_ifibpp * CycB - k_afi * Cdc14 + J_afi * (k_ifip + k_ifibpp * CycB) + J_ifi * k_afi * Cdc14 + sqrt((k_ifip + k_ifibpp * CycB - k_afi * Cdc14 + J_afi * (k_ifip + k_ifibpp * CycB) + J_ifi * k_afi * Cdc14)^2 - 4 * (k_ifip + k_ifibpp * CycB - k_afi * Cdc14) * J_ifi * k_afi * Cdc14))
Component V_ah1
  V_ah1 = k_ah1p + k_ah1pp * Cdc14
Component V_ih1
  V_ih1 = k_ih1p + k_ih1app * CycA + k_ih1bpp * CycB + k_ih1epp * CycE + k_ih1dpp * CycD
Component V_si
  V_si = k_sip + k_sipp * TF_I
Component V_di
  V_di = (k_dip + k_diapp * CycA + k_dibpp * CycB + k_diepp * CycE + k_didpp * CycD) / (1 + k_14di * Cdc14)
Component preMPF
  preMPF = pB + BCKI
Component CycBT
  CycBT = CycB + pB + BCKI + pBCKI
Component CycAT
  CycAT = CycA + Tri_A
Component CycET
  CycET = CycE + Tri_E
Component Tri_B
  Tri_B = BCKI + pBCKI
Component CKIT
  CKIT = CKI + BCKI + pBCKI + Tri_A + Tri_E
Component Cdc20_T
  Cdc20_T = Cdc20_i + Cdc20_A
Component TF_B
  values: J_ifb = 0.1, J_afb = 0.1
  TF_B = 2 * k_afb * CycB * J_ifb / (k_ifb - k_afb * CycB + J_afb * k_ifb + J_ifb * k_afb * CycB + sqrt((k_ifb - k_afb * CycB + J_afb * k_ifb + J_ifb * k_afb * CycB)^2 - 4 * (k_ifb - k_afb * CycB) * k_afb * CycB * J_ifb))
Component V_sb
  V_sb = mass * (k_sbp + k_sbpp * TF_B)
Component V_sa
  V_sa = mass * (k_sap + k_sapp * TF_E)
Component V_se
  V_se = mass * (k_sep + k_sepp * TF_E)
Component V_db
  V_db = k_dbp + k_dbhpp * Cdh1 + k_dbcpp * Cdc20_A
Component Wee1
  values: J_iwee = 0.05, J_awee = 0.05
  Wee1 = 2 * (k_aweep + k_aweepp * Cdc14) * J_iwee / (k_iweep + k_iweepp * CycB - (k_aweep + k_aweepp * Cdc14) + J_awee * (k_iweep + k_iweepp * CycB) + J_iwee * (k_aweep + k_aweepp * Cdc14) + sqrt((k_iweep + k_iweepp * CycB - (k_aweep + k_aweepp * Cdc14) + J_awee * (k_iweep + k_iweepp * CycB) + J_iwee * (k_aweep + k_aweepp * Cdc14))^2 - 4 * (k_iweep + k_iweepp * CycB - (k_aweep + k_aweepp * Cdc14)) * (k_aweep + k_aweepp * Cdc14) * J_iwee))
Component V_wee
  V_wee = k_weep + k_weepp * Wee1
Component Cdc25
  values: J_i25 = 0.1, J_a25 = 0.1
  Cdc25 = 2 * (k_a25p + k_a25pp * CycB) * J_i25 / (k_i25p + k_i25pp * Cdc14 - (k_a25p + k_a25pp * CycB) + J_a25 * (k_i25p + k_i25pp * Cdc14) + (k_a25p + k_a25pp * CycB) * J_i25 + sqrt((k_i25p + k_i25pp * Cdc14 - (k_a25p + k_a25pp * CycB) + J_a25 * (k_i25p + k_i25pp * Cdc14) + (k_a25p + k_a25pp * CycB) * J_i25)^2 - 4 * (k_i25p + k_i25pp * Cdc14 - (k_a25p + k_a25pp * CycB)) * (k_a25p + k_a25pp * CycB) * J_i25))
Component V_25
  V_25 = k_25p + k_25pp * Cdc25
Component kinetic_parameters
  values: k_25p = 0.01 first order rate constant, k_25pp = 5 first order rate constant, k_14di = 12, k_a20 = 1 first order rate constant, k_a25p = 0 first order rate constant, k_a25pp = 1 first order rate constant, k_afb = 1 first order rate constant, k_afi = 6 first order rate constant, k_ah1p = 0.02 first order rate constant, k_ah1pp = 0.8 first order rate constant, k_aie = 0.1 first order rate constant, k_assa = 50 first order rate constant, k_assb = 60 first order rate constant, k_asse = 0 first order rate constant, k_atfp = 0 first order rate constant, k_atfapp = 1.5 first order rate constant, k_atfdpp = 3 first order rate constant, k_atfepp = 0.38 first order rate constant, k_aweep = 0.3 first order rate constant, k_aweepp = 0 first order rate constant, k_d20 = 0.05 first order rate constant, k_dap = 0.01 first order rate constant, k_dapp = 0.16 first order rate constant, k_dappp = 0 first order rate constant, k_dbp = 0.003 first order rate constant, k_dbhpp = 0.4 first order rate constant, k_dbcpp = 0.15 first order rate constant, k_dep = 0.12 first order rate constant, k_deapp = 0 first order rate constant, k_debpp = 0 first order rate constant, k_deepp = 0 first order rate constant, k_dip = 0.02 first order rate constant, k_diapp = 0.1 first order rate constant, k_dibpp = 0.8 first order rate constant, k_didpp = 0.1 first order rate constant, k_diepp = 0.12 first order rate constant, k_disse = 0 first order rate constant, k_dissb = 0.05 first order rate constant, k_dissa = 0.06 first order rate constant, k_i20 = 0.16 first order rate constant, k_i25p = 0.3 first order rate constant, k_i25pp = 0 first order rate constant, k_ifb = 0.15 first order rate constant, k_ifip = 0.008 first order rate constant, k_ifibpp = 0.05 first order rate constant, k_ih1p = 0.001 first order rate constant, k_ih1app = 0.35 first order rate constant, k_ih1bpp = 0.1 first order rate constant, k_ih1dpp = 0.005 first order rate constant, k_ih1epp = 0.06 first order rate constant, k_iie = 0.15 first order rate constant, k_itfp = 0.75 first order rate constant, k_itfapp = 0 first order rate constant, k_itfbpp = 8 first order rate constant, k_iweep = 0 first order rate constant, k_iweepp = 1 first order rate constant, k_s20p = 0.001 first order rate constant, k_s20pp = 1 first order rate constant, k_sap = 0.0015 first order rate constant, k_sapp = 0.01 first order rate constant, k_sbp = 0.004 first order rate constant, k_sbpp = 0.04 first order rate constant, k_sep = 0 first order rate constant, k_sepp = 0.15 first order rate constant, k_sip = 0.018 first order rate constant, k_sipp = 0.18 first order rate constant, k_weep = 0.02 first order rate constant, k_weepp = 0.2 first order rate constant